PHF5A: innate immunity interactions
Curated in InnateDB. Organism: Homo sapiens.

- BMI1 physically associates with PHF5A (physical association). coimmunoprecipitation, epithelial cell, prostate gland, PMID 24457600
- RNF2 (RING1B) physically associates with PHF5A (physical association). coimmunoprecipitation, epithelial cell, prostate gland, PMID 24457600